MNXR130782: beta-lactamase

Reaction: Furopenem + H2O = Substituted beta-amino acid
Not balanced or not checked.
Compounds:
- Furopenem (MNXM167755; sabiorkM:26971), C12H14NNaO5S, charge 0, SMILES C[C@@H](O)[C@H]1C(=O)N2C([C@H]3CCCO3)=C(C(=O)[O-])S[C@H]12.[Na+]
- H2O (WATER; mnx:WATER), H2O, charge 0, SMILES [H]O[H]
- Substituted beta-amino acid (MNXM740674; sabiorkM:6865)
EC numbers: 3.5.2.6 (beta-lactamase)

The same reaction in each source database:
- SABIO-RK 11771: H2O + Furopenem = Substituted beta-amino acid
